# KDM1A
Type: protein
Organism: Homo sapiens
Identifier: O60341
Protein name: Lysine-specific histone demethylase 1A

Curated causal relations that act on it:
1. BRMS1 (Breast cancer metastasis-suppressor 1) up-regulates the activity of KDM1A by binding.
  Evidence (PMID 30416854; Homo sapiens, MCF-7 cell): Our results have showed that BRMS1 together with LSD1 are required for inhibition of breast cancer cell migration and invasion. Collectively, these findings demonstrate that BRMS1 executes transcriptional suppression of breast cancer metastasis by associating with the LSD1 and thus can be targeted for breast cancer therapy.
2. GTF2I (General transcription factor II-I) up-regulates the activity of KDM1A by binding.
  Evidence (PMID 12493763; Homo sapiens, HEK-293 cell): We identify a new family of HDAC1,2-associated complexes containing BHC110. Moreover, we define the polypeptide composition of a novel member of this family containing the candidate gene for X-linked mental retardation XFIM and the initiator-binding protein TFII-I.
3. KDM4C (Lysine-specific demethylase 4C) up-regulates the activity of KDM1A by binding.
  Evidence (PMID 29207681; Homo sapiens, prostate cancer cell line): JMJD2C was found to be co-localized with AR and LSD1 in the epithelium of prostate carcinoma and normal prostate cells. For the detailed mechanism, JMJD2C, AR and LSD1 assembled on the chromatin to remove the methyl groups from mono-, di- and trimethylated H3K9. Importantly, JMJD2C specifically removed the demethylation of the trimethyl H3K9 marks and modulated the transcriptional activity of AR. Moreover, JMJD2C cooperated with LSD1 and activated AR-mediated gene expression via decreasing H3K9me3 at the promoter of AR targeting genes KLK2 and PSA.
4. RCOR1 (REST corepressor 1) up-regulates the activity of KDM1A by binding.
  Evidence (PMID 16140033; in vitro): CoREST protects LSD1 from proteasomal degradation and also plays an indispensable role in LSD1-mediated demethylation of nucleosomal substrates in vitro. in contrast to CoREST, which is a positive regulator of LSD1 activity, the in vitro evidence presented above suggests that BHC80 may function to inhibit LSD1 activity.
5. CSNK2A1 (Casein kinase II subunit alpha) up-regulates the activity of KDM1A by phosphorylation at Ser131 (DESLANLsEDEYYSE), Ser137 (LSEDEYYsEEERNAK).
  Evidence (PMID 25999347; Homo sapiens, HEK-293T cell): We demonstrated here that phosphorylation and dephosphorylation of LSD1 at S131 and S137 was mediated by casein kinase 2 (CK2) and wild-type p53-induced phosphatase 1 (WIP1), respectively. LSD1, RNF168 and 53BP1 interacted with each other directly. CK2-mediated phosphorylation of LSD1 exhibited no impact on its interaction with 53BP1, but promoted its interaction with RNF168 and RNF168-dependent 53BP1 ubiquitination and subsequent recruitment to the DNA damage sites.
6. GSK3B (Glycogen synthase kinase-3 beta) up-regulates the activity of KDM1A by phosphorylation at Ser683 (NLFGHVGsTTASRGE).
  Evidence (PMID 27501329; Homo sapiens): GSK3beta phosphorylates KDM1A serine 683 upon priming phosphorylation of KDM1A serine 687 by CK1alpha. Together, these results support the notion that GSK3β stabilizes KDM1A by decreasing its ubiquitination.
7. PRKCA (Protein kinase C alpha type) up-regulates the activity of KDM1A by phosphorylation at Ser111 (TPEGRRTsRRKRAKV).
  Evidence (PMID 29395062; Homo sapiens): Together, these data indicate that LPS-induced LSD1 phosphorylation by PKCα is required for its interaction with p65 in the nucleus. We have previously reported that LSD1 is phosphorylated by PKCalpha on serine 112 site, and knockin mice bearing phosphorylation defective Lsd1 SA/SA alleles show altered circadian rhythms and impaired phase resetting (Nam et al., 2014).
8. GTF2I (General transcription factor II-I) up-regulates the activity of KDM1A by relocalization.
  Evidence (PMID 21282467; Homo sapiens): Moreover, the inhibitory effect of TFII-I on transcription is mediated by its ability to recruit corepressor complexes, including histone deacetylase 3 (HDAC3) (25, 133), histone H3K4-specific demethylase LSD1 (48), and components of the polycomb repressor complex
9. ASXL3 (Putative Polycomb group protein ASXL3) down-regulates the activity of KDM1A by binding.
  Evidence (PMID 25450400; Homo sapiens): Here, we showed that ASXL3 interacts with HP1α and LSD1, leading to transcriptional repression.
10. PHF21A (PHD finger protein 21A) down-regulates the activity of KDM1A by binding.
  Evidence (PMID 16140033; in vitro): BHC80 Inhibits LSD1 Demethylase Activity In Vitro. in contrast to CoREST, which is a positive regulator of LSD1 activity, the in vitro evidence presented above suggests that BHC80 may function to inhibit LSD1 activity.
11. PPM1D (Protein phosphatase 1D) down-regulates the activity of KDM1A by dephosphorylation at Ser137 (LSEDEYYsEEERNAK), Ser131 (DESLANLsEDEYYSE).
  Evidence (PMID 25999347; Homo sapiens, HEK-293T cell): We demonstrated here that phosphorylation and dephosphorylation of LSD1 at S131 and S137 was mediated by casein kinase 2 (CK2) and wild-type p53-induced phosphatase 1 (WIP1), respectively. LSD1, RNF168 and 53BP1 interacted with each other directly. CK2-mediated phosphorylation of LSD1 exhibited no impact on its interaction with 53BP1, but promoted its interaction with RNF168 and RNF168-dependent 53BP1 ubiquitination and subsequent recruitment to the DNA damage sites.
12. PRKCQ (Protein kinase C theta type) down-regulates the activity of KDM1A by phosphorylation at Ser111 (TPEGRRTsRRKRAKV).
  Evidence (PMID 29311580; Homo sapiens): Inhibiting PKC-theta also increased the H3K4 demethylase activity of LSD1, indicating that active PKC-theta may prevent LSD1 from demethylating H3K4 and subsequently causing gene repression. PKC-theta directly phosphorylates LSD1 at serine 111 and regulates its repressive activity and nuclear localization.
13. EPAS1 (Endothelial PAS domain-containing protein 1) represses the expression of KDM1A by transcriptional regulation.
  Evidence (PMID 32938217; Homo sapiens): To this end, we confirm that KDM3A, KDM4B, KDM4C, KDM5B, KDM5C, and KDM62 are direct targets of HIF-1a while extent the list of known targets to KDM2A, KDM2B, KDM4D, KDM5A, and KDM6A. The results demonstrated that majority of the KDMs were similarly induced (KDM2A, KDM2B, KDM3A, KDM4B, KDM4C, KDM4D, KDM5A, KDM5B, KDM5C, KDM6B, and KDM7A) or repressed (KDM NO66 and KDM1A) by both HIF-1a and HIF-2a.
14. HIF1A (Hypoxia-inducible factor 1-alpha) represses the expression of KDM1A by transcriptional regulation.
  Evidence (PMID 32938217; Homo sapiens): To this end, we confirm that KDM3A, KDM4B, KDM4C, KDM5B, KDM5C, and KDM62 are direct targets of HIF-1a while extent the list of known targets to KDM2A, KDM2B, KDM4D, KDM5A, and KDM6A. The results demonstrated that majority of the KDMs were similarly induced (KDM2A, KDM2B, KDM3A, KDM4B, KDM4C, KDM4D, KDM5A, KDM5B, KDM5C, KDM6B, and KDM7A) or repressed (KDM NO66 and KDM1A) by both HIF-1a and HIF-2a.